Organism: Homo sapiens
Category: Drug Action

## Summary
Atazanavir (formerly known as BMS-232632) is an antiretroviral protease inhibitor used in combination with other antiretrovirals for the treatment of HIV in adults and pediatric patients 3 months of age and older weighing at least 5kg. It is used in combination with cobicistat and other antiretrovirals. The HIV virus binds and penetrates the host cell. Viral RNA is transcribed into viral DNA via reverse transcriptase. Viral DNA enters the host nucleus and is integrated into the host DNA via integrase. The DNA is then transcribed, creating viral mRNA. Viral mRNA is translater into the gag-pol polyprotein. HIV protease is synthesized as part of the Gag-pol polyprotein, where Gag encodes for the capsid and matrix protein to form the outer protein shell, and Pol encodes for the reverse transcriptase and integrase protein to synthesize and incorporate its genome into host cells. HIV-1 protease cleaves the Gag-pol polyprotein into 66 molecular species, including HIV-1 protease, integrase, and reverse transcriptase. Atazanavir selectively inhibits HIV-1 protease. This inhibition prevents the HIV virion from fully maturing and becoming infective. Using the lipid bilayer of the host cell, a virus is formed and released. The inhibition of HIV-1 protease prevents the necessary molecular species from forming, therefore preventing maturation and activation of viral particles. This forms immature, non-infectious viral particles, therefore, Atazanavir prevents the virus from reproducing.

## Compounds and other labels in the diagram
Atazanavir; Inhibition; Magnesium; Protein; Reverse Transcriptase

## References
PMID 23754941, PMID 34861941, PMID 19496633, PMID 18389089, PMID 16266202, PMID 16176117, PMID 20116610, PMID 15585441, PMID 17928344, PMID 17638694, PMID 19053892, PMID 18006837, PMID 18054799, PMID 11752352, PMID 29126136

Pathway: Atazanavir Action Pathway (PW127505)